MNXR183502: phylloquinone,NADPH:oxygen oxidoreductase (omega-hydroxyphylloquinone forming)

Reaction: phylloquinone + H(+) + O2 + NADPH = NADP(+) + omega-Hydroxyphylloquinone + H2O
Mass and charge balanced.
Compounds:
- phylloquinone (MNXM1364296; chebi:18067), C31H46O2, charge 0, SMILES CC1=C(C/C=C(\C)CCC[C@H](C)CCC[C@H](C)CCCC(C)C)C(=O)C2=C(C=CC=C2)C1=O
- H(+) (MNXM1; mnx:PROTON), H, charge 1, SMILES [H+]
- O2 (MNXM735438; chebi:15379), O2, charge 0, SMILES O=O
- NADPH (MNXM738702; chebi:57783), C21H26N7O17P3, charge -4, SMILES NC(=O)C1=CN([C@@H]2O[C@H](COP(=O)([O-])OP(=O)([O-])OC[C@H]3O[C@@H](N4C=NC5=C4N=CN=C5N)[C@H](OP(=O)([O-])[O-])[C@@H]3O)[C@@H](O)[C@H]2O)C=CC1
- NADP(+) (MNXM5; chebi:58349), C21H25N7O17P3, charge -3, SMILES NC(=O)C1=CC=C[N+]([C@@H]2O[C@H](COP(=O)([O-])OP(=O)([O-])OC[C@H]3O[C@@H](N4C=NC5=C4N=CN=C5N)[C@H](OP(=O)([O-])[O-])[C@@H]3O)[C@@H](O)[C@H]2O)=C1
- omega-Hydroxyphylloquinone (MNXM728830; keggC:C20806), C31H46O3, charge 0, SMILES CC1=C(C/C=C(\C)CCCC(C)CCCC(C)CCCC(C)CO)C(=O)C2=C(C=CC=C2)C1=O
- H2O (WATER; mnx:WATER), H2O, charge 0, SMILES [H]O[H]
EC numbers: 1.14.13.194 (Transferred entry: 1.14.14.78)

The same reaction in each source database:
- ModelSEED rxn40462 (phylloquinone,NADPH:oxygen oxidoreductase (omega-hydroxyphylloquinone forming)): NADPH + O2 + H+ + Vitamin K1 = H2O + NADP + omega-Hydroxyphylloquinone
